3-iodotyrosine
Mus musculus, Comparative Toxicogenomics Database, MeSH C523964

3-iodotyrosine results in increased expression of protein:
- Snca (PMID 29885340)

Effects on cell and tissue processes:
- 3-iodotyrosine results in increased inclusion body, in Substantia Nigra, Neurons, Cells, Cultured, Intracellular Space (PMID 29885340)
- [3-iodotyrosine results in increased inclusion body] which results in increased expression of SNCA protein, in Substantia Nigra, Neurons, Cells, Cultured, Intracellular Space (PMID 29885340)
- 3-iodotyrosine results in decreased locomotion involved in locomotory behavior (PMID 29885340)
